Proposed reaction pathway for the generation of (Z)-vinylboranes and ultimately (Z)-allylic alcohols
Tandem Reactions for Streamlining Synthesis. MAHMUD M. HUSSAIN, et al. Acc Chem Res. ;41(8):883-893. PMC2771647, SF5
